Curated chemical-gene interactions, Comparative Toxicogenomics Database
Organism: Aplysia californica

Effects on cell and tissue processes:
- the compound results in decreased evoked excitatory postsynaptic potential, in Ganglia, Invertebrate, Motor Neurons (PMID 7901346)

Compound: 6-Cyano-7-nitroquinoxaline-2,3-dione (MeSH D018750)
